Transport, Nuclear in an organism that the file does not name
Subsystem of Published model iPP668, a genome-scale metabolic model of an organism that the file does not name. It holds 5 reactions.
The model file names no subsystems; reactions are grouped by the subsystem or pathway that their identifiers have in BiGG, VMH, KEGG or MetaCyc, so a group may be only a fragment of its pathway.

1. CO2 nuclear transport via diffusion (CO2tn)
   co2 [nucleus] <=> co2 [cytoplasm]

2. H2O transport  nuclear (H2Otn)
   h2o [nucleus] <=> h2o [cytoplasm]

3. Bicarbonate nuclear transport via diffusion (HCO3tn)
   hco3 [cytoplasm] <=> hco3 [nucleus]

4. Aspartate nuclear transport via proton symport (ASPt2n)
   asp-L [cytoplasm] + h [cytoplasm] <=> asp-L [nucleus] + h [nucleus]

5. L aspartate nuclear transport via diffusion (ASPt5n)
   asp-L [nucleus] <=> asp-L [cytoplasm]